cangrelor
organism not stated, Comparative Toxicogenomics Database, MeSH C117446

Interactions in context:
- cangrelor binds to and results in decreased activity of P2RY12 protein (PMID 17334511)
